MNXR154838: Beta-1,3-glycan synthesis

Reaction: Beta-1,3-glucan (MNXM1091608) + UDP (MNXM1102128) = UDP-alpha-D-glucose (MNXM1364019) + D-glucopyranose 1-phosphate (MNXM1364212)
Not balanced or not checked.

The same reaction in each source database:
- BiGG B13GS_c (Beta-1,3-glycan synthesis): H+ + UDP C9H11N2O12P2 + Beta-1,3-glucan = D-Glucose 1-phosphate + UDPglucose
